POLR2C: pathway-derived functional interactions
Reactome functional interaction network. Organism: Homo sapiens.

POLR2C acts on [catalysis, same complex, shared input] ACIN1, AQR, BCAS2, BUD13, BUD31, C9ORF78, CACTIN, CASC3, CCAR1, CCDC12, CDC40, CDC5L, CHERP, CRNKL1, CTNNBL1, CWC15, CWC22, CWC25, CWC27, DDX41, DDX42, DDX46, DHX16, DHX35, DHX38, DHX8, DNAJC8, EIF4A3, ELL2, ELL3, FAM32A, FAM50A, GPATCH1, GPKOW, GTF2A1, GTF2A2, GTF2B, GTF2E1, GTF2E2, HSPA8, ICE1, ICE2, INTS1, INTS10, INTS11, INTS12, INTS13, INTS14, INTS2, INTS3, INTS4, INTS5, INTS6, INTS7, INTS8, INTS9, ISY1, LENG1, MAGOH, MAGOHB, MFAP1, NABP1, NABP2, NKAP, NSRP1, PHF5A, PLRG1, PNN, PPIE, PPIG, PPIL1, PPIL2, PPIL3, PPIL4, PPP1R8, PPWD1, PRCC, PRKRIP1, PRPF18, PRPF19, PRPF38A, PUF60, RBM17, RBM22, RBM5, RBM8A, RBMX2, RNF113A, RNPS1, RPS27A, SAP18, SDE2, SF3A1, SF3A2, SF3A3, SF3B1, SF3B2, SF3B3, SF3B4, SF3B5, SF3B6, SLU7, SMNDC1, SNIP1, SNRPA1, SNRPB2, SNRPN, SNW1, STEEP1, SYF2, TAF1, TAF10, TAF11, TAF12, TAF13, TAF15, TAF1L, TAF2, TAF3, TAF4, TAF4B, TAF5, TAF6, TAF7, TAF9, TAF9B, TBP, TCERG1, U2SURP, UBA52, UBB, UBC, UBL5, UPF3B, WBP4, WDR70, XAB2, YJU2, ZC3H8, ZMAT2, ZNF830.
POLR2C acts on [catalysis, shared input] CWF19L2, GCFC2, TFIP11.
POLR2C acts on and is acted on by [activation, catalysis, same complex, shared input] ELL.
POLR2C acts on and is acted on by [catalysis, same complex, same reaction, shared input] POLR2A, POLR2B, POLR2D, POLR2E, POLR2F, POLR2G, POLR2H, POLR2I, POLR2J, POLR2K, POLR2L.
POLR2C acts on and is acted on by [catalysis, same complex, shared input] CCNH, CDK7, DHX15, ERCC2, ERCC3, GTF2F1, GTF2F2, GTF2H1, GTF2H2, GTF2H3, GTF2H4, GTF2H5, MNAT1, PQBP1, SNRPB, SNRPD1, SNRPD2, SNRPD3, SNRPE, SNRPF, SNRPG, WBP11.
POLR2C acts on and is inhibited (-) by [activation, inhibition, same complex, same reaction, shared input] EGR2.
POLR2C acts on and is inhibited (-) by [activation, inhibition] HOXB3.
POLR2C is acted on by [activation, same complex, shared input] SUPT4H1, SUPT5H.
POLR2C is acted on by [activation, same complex] PCF11.
POLR2C is acted on by [activation] HOXA1, MYBL1, SSU72.
POLR2C is acted on by [catalysis, same complex, same reaction, shared input] ASH2L, DPY30, KDM6A, KMT2C, KMT2D, NCOA6, PAGR1, PAXIP1, RBBP5, WDR5.
POLR2C is acted on by [catalysis, same complex, shared input] CCNK, CCNT1, CCNT2, CDK9, CTDP1.
POLR2C is acted on by [catalysis] LIG1, LIG3, METTL14, METTL3, WTAP, XRCC1.
POLR2C is functionally linked, without direction, to [activation, inhibition, same complex, shared input] ESRP1, ESRP2, HNRNPA1, HNRNPF, HNRNPH1, HNRNPM, PTBP1, RBFOX2, TIA1, TIAL1.
POLR2C is functionally linked, without direction, to [same complex, same reaction, shared input] EP300, H3C1, H3C15, HOXB1, MEIS1, NCOA3, PBX1, PKNOX1, RARA, RARG, RXRA.
POLR2C is functionally linked, without direction, to [same complex, shared input] AFF4, AGO1, AGO2, ALYREF, CDC73, CDK12, CREBBP, CTCF, CTR9, CUL4A, CUL4B, DDB1, DDX23, DDX39B, DDX5, DHX9, EAF1, EAF2, EFTUD2, ELOA, ELOA2, ELOB, ELOC, ERCC1, ERCC4, ERCC5, ERCC6, ERCC8, ESR1, FUS, HNRNPA2B1, HNRNPA3, HNRNPC, HNRNPD, HNRNPH2, HNRNPK, HNRNPL, HNRNPR, HNRNPU, HTATSF1, IK, IWS1, LEO1, LSM2, LSM3, LSM4, LSM5, LSM6, LSM7, LSM8, LUC7L3, MAFB, MLLT1, MLLT3, MTREX, NCBP1, NCBP2, NELFA, NELFB, NELFCD, NELFE, PAF1, PAX6, PCBP1, PCBP2, PCNA, PDCD7, PHAX, POLD1, POLD2, POLD3, POLD4, POLK, POU2F1, POU2F2, PPIH, PRP4K, PRPF3, PRPF31, PRPF4, PRPF40A, PRPF6, PRPF8, RARB, RBM10, RBM25, RBM39, RBM42, RBM7, RBMX, RBX1, RFC1, RFC2, RFC3, RFC4, RFC5, RNGTT, RNMT, RNPC3, RPA1, RPA2, RPA3, RPAP2, RPRD1A, RPRD1B, RPRD2, RTF1, SART1, SF1, SKIC8, SMU1, SNAPC1, SNAPC2, SNAPC3, SNAPC4, SNAPC5, SNRNP200, SNRNP25, SNRNP27, SNRNP35, SNRNP40, SNRNP48, SNRNP70, SNRPA, SNRPC, SNU13, SP1, SRRM1, SRRM2, SRRT, SRSF1, SRSF10, SRSF11, SRSF12, SRSF2, SRSF3, SRSF4, SRSF5, SRSF6, SRSF7, SRSF8, SRSF9, SSRP1, SUGP1, SUPT16H, SUPT6H, TAF8, TCEA1, TRA2B, TXNL4A.
POLR2C is functionally linked, without direction, to [same complex, shared input] U2AF1, U2AF1L4, U2AF2, USP39, USP7, UVSSA, XPA, YBX1, YY1, ZCRB1, ZMAT5, ZNF143, ZRSR2.
POLR2C is functionally linked, without direction, to [same complex] CD2BP2, CLP1, CPSF1, CPSF2, CPSF3, CPSF4, CPSF6, CPSF7, CSTF1, CSTF2, CSTF2T, CSTF3, ELAVL1, ELAVL2, FIP1L1, HNRNPA0, HNRNPUL1, JUN, NUDT21, PABPN1, PAPOLA, SYMPK, WDR33.
POLR2C is functionally linked, without direction, to [same reaction] CNOT6, CNOT9, PIAS2, ZNF335.
POLR2C is functionally linked, without direction, to [shared input] AJUBA, COPS2, COPS3, COPS4, COPS5, COPS6, COPS7A, COPS7B, COPS8, EED, EZH2, GPS1, HDAC3, NCOR1, PCGF2, RBBP4, RBBP7, SUZ12.
POLR2C is inhibited by (-) [inhibition, same complex, same reaction, shared input] H3-3A, H4C1.
POLR2C is inhibited by (-) [inhibition] ACD, ATRX, DAXX, POT1, TERF1, TERF2, TERF2IP, TINF2.